Organism: Homo sapiens
Source: OmniPath curated transcription factor targets

Targets, with the resources that list them (1):
- TNNI1 (troponin I1, slow skeletal type): ORegAnno, PAZAR; PMID 15933209

Transcription factor: NVL (nuclear VCP like)
